# Guanine nucleotide binding protein (G protein), alpha inhibiting activity polypeptide 3 (gene GNAI3, UniProt Q3ZCA7, BMDBP02189)

Organism: Bos taurus
Type: enzyme
General function: Involved in GTP binding

## Associated metabolites
Guanine